Map2k6: innate immunity interactions
Curated in InnateDB. Organism: Mus musculus.

Irak2 interacts with Map2k6 (physical association). coimmunoprecipitation, macrophage, bone marrow, PMID 19224918
Zfp322a interacts with Map2k6 (physical association; Map2k6 dna). chromatin immunoprecipitation array, embryonic stem cell line, PMID 24550733